HSP in biochemical functions of cells
The Interplay between Heat Shock Proteins and Cancer Pathogenesis: A Novel Strategy for Cancer Therapeutics. Prathap Somu, et al. Cancers (Basel). 2024 Feb;16(3). PMC10854888, F1

Role of HSP in biochemical functions of cells. (A) Chaperone activity: misfolded proteins that accumulate in the cytosol bind to HSPs to maintain homeostatic balance (A.1). For example, the HSP70/HSP40 complex guides the degradation of misfolded proteins into short peptides via proteasome (A.2). (B) Role of HSP in the autophagy pathway: the autophagy cycle begins by binding HSP70 to the protein (B.1). Regulation of Atg13, FIP200, and ULK1 complex induced by HSPs (B.2). The initiation of the VPS4, Atg14, and Beclin1 complexes is regulated by HSPs (B.3). Ultimately, phagosomes are formed using phagosomal markers (B.4). Finally, autophagosomes or amphisomes fuse with lysosomes (B.5). (C) Role of HSP in different apoptotic pathways: HSPs help in modulating pro-apoptotic signals through FasL at the mitochondrial and post-mitochondrial levels. HSP70 and HSP27 appear to suppress the release of mitochondrial pro-apoptotic proteins by activating Bax and tBid (truncated Bid), respectively (C.1). HSP27, HSP70, and HSP90 can interact with and recruit Apaf-1 (apoptosis protease-activating factor 1) by directly sequestering cytochrome C to prevent apoptosome oligomerization and activation (C.2). HSP27 can also inhibit apoptosis via inactivation of caspase 3 and ASK (apoptosis signal-regulated kinase) (C.3). Furthermore, HSP60 and TLR-4 interactions mediate the NF-kappaB (NF-κB) signaling pathway, resulting in the activation of caspases 3, 6, and 7 and DNase (C.4). Reprinted (adapted) with permission from Ref. [44]. Copyright 2019, Future Medicine Ltd., London, UK

Text mining of the figure suggests these Homo sapiens genes: C3, BAD, BID, BAX, C2, TLR4, ATG13, ATG14
